Lnpep (MGI:MGI:2387123)
GO-CAM causal activity model. Organism: Mus musculus.

Annotated activities:
- Lnpep has aminopeptidase activity [PMID 11884418]
- Lnpep acts causally upstream of or within protein catabolic process [PMID 11884418]
- Lnpep has protein binding; input Uso1 [PMID 15800058]
Other statements:
- Lnpep (located in cytoplasmic vesicle membrane) [PMID 12490950]
- Lnpep (located in membrane) [PMID 11884418]
- Lnpep (located in perinuclear region of cytoplasm) [PMID 15800058]
- Lnpep (located in plasma membrane) [PMID 15800058]